Kinase: STK11 (serine/threonine kinase 11)
Species: Oryctolagus cuniculus
Database: PhosphoSitePlus kinase-substrate dataset
Notation: residue and position, then seven residues on each side, with modifiable residues in lower case

Substrates (1):
- MBP (myelin basic protein): T65 KDHAARTtHYGSLPQ in Myelin_MBP (in vitro, human kinase)
